Ligand: Fulvestrant
Organism: Homo sapiens

Receptors in cell-cell communication lists:
ESR1 (Estrogen receptor): listed by MetaLinksDB; metabolite binding; score 800; metabolite inhibition